Equation: delta-tocotrienol = 6-geranylgeranyl-2-methylbenzene-1,4-diol
Left side:
- delta-tocotrienol [δ-tocotrienol]: CHEBI:33276; formula C27H40O2, charge 0; SMILES CC(C)=CCC/C(C)=C/CC/C(C)=C/CC[C@]1(C)CCc2cc(O)cc(C)c2O1
Right side:
- 6-geranylgeranyl-2-methylbenzene-1,4-diol [2-methyl-6-geranylgeranyl-1,4-benzoquinol]: CHEBI:75411; formula C27H40O2, charge 0; SMILES CC(C)=CCC/C(C)=C/CC/C(C)=C/CC/C(C)=C/Cc1cc(O)cc(C)c1O
Reaction SMILES (left to right): CC(C)=CCC/C(C)=C/CC/C(C)=C/CC[C@]1(C)CCC2=C/C(O)=C/C(C)=C\2O1>>CC(C)=CCC/C(C)=C/CC/C(C)=C/CC/C(C)=C/CC1=C(O)C(C)=CC(O)=C1
Status: approved, chemically balanced.

Enzymes curated in Swiss-Prot (1 proteins, 1 organisms):
- Arabidopsis thaliana (Mouse-ear cress): VTE1 (Q94FY7)

Literature: PMID:12213958, PMID:12913173

Enzyme classification: EC 5.5.1.24, tocopherol cyclase
Gene Ontology function: GO:0009976 tocopherol cyclase activity
Cross-references: MetaCyc RXN-14921; KEGG R10623
Rhea entry RHEA:38015.
